Loss of AV increases CTR1 expression affecting cDDP sensitivity and Cu-related signaling pathways
Integrin αV control of Cu homeostasis and cisplatin sensitivity. Xinjian Lin, et al. Cell Cycle. 2014 Nov 1;13(21):3317-3318. PMC4613999, Figure 1

Loss of αV increases CTR1 expression affecting cDDP sensitivity and Cu-related signaling pathways. Loss of αV increases Sp1 that up-regulates CTR1 expression. Elevated CTR1 expression promotes the uptake of cDDP and enhances cDDP sensitivity. Cu provided by CTR1 is required for signaling from 4 important receptor tyrosine kinases (EGFR, PDGFR, FGFR and insulin receptor IR) that drive tumorigenesis, and for oncogene driven activity of the MAPK pathway.
